Decrease, E2 blood concentrations at hypothalamus
Key event 1056, AOP-Wiki

Level of organisation: Tissue
Organ: blood
Component: object 17beta-estradiol (CHEBI:16469), action decreased
Upstream events: Decreased, Ovarian E2; Suppression, Estrogen receptor (ER) activity
Downstream events: Increased, secretion of GnRH from hypothalamus

Part of:
- Aromatase Inhibition leading to Ovulation Inhibition and Decreased Fertility in Female Rats (AOP 153, as key event)
- Antiestrogen activity leading to ovarian adenomas and granular cell tumors in the mouse (AOP 165, as key event)